EC 3.4.24.B25: MAHCE (BRENDA)
Reaction: hydrolysis of egg envelope, solubilization of two-layered chorion
Class: Hydrolases > Acting on peptide bonds (peptidases) > Metalloendopeptidases
Synonyms: embryo-specific hatching enzyme, hatching enzyme, HCE, HCE1, HCE2, High choriolytic enzyme, MAHCE, medaka acidic high choriolytic enzyme, medaka hatching enzyme, MHCE, More

Protein:
- FLCE (Q587K9); Fundulus heteroclitus [Kawaguchi 2013]
- MAHCE (Q14TH9); Oryzias latipes [Kawaguchi 2013]

Natural substrates and products:
- egg envelope protein + H2O -> ?; Oryzias latipes, Fundulus heteroclitus [Kawaguchi 2013]

Substrates and products:
- casein + H2O -> ?; Oryzias latipes, Fundulus heteroclitus [Kawaguchi 2013]
- PSKRPEAPGVP + H2O -> PSKRPE + APGVP; Fundulus heteroclitus [Kawaguchi 2013]
- QKQTPSYPQQPQ + H2O -> QKQTPS + YPQQPQ; Fundulus heteroclitus [Kawaguchi 2013]
- Z-Leu-Leu-Glu-7-amido-4-methylcoumarin + H2O -> Z-Leu-Leu-Glu + 7-amino-4-methylcoumarin (best substrate); Oryzias latipes [Kawaguchi 2013]

Source tissue:
- embryo; Oryzias latipes, Fundulus heteroclitus [Kawaguchi 2013]

Stability:
- isoform HCE1 shows the highest activity in 0 mol/l NaCl, while isoform HCE2 shows the highest activity in 0.125 mol/l NaCl; Fundulus heteroclitus [Kawaguchi 2013]
- optimal salinity of the enzyme is found in 0 mol/l NaCl, and activity decreases with increasing salt concentrations; Oryzias latipes, Fundulus heteroclitus [Kawaguchi 2013]

Cloning:
- expressed in Escherichia coli BL21 (DE3) pLysE cells; Oryzias latipes, Fundulus heteroclitus [Kawaguchi 2013]

Names used:
- hatching enzyme; Oryzias latipes, Fundulus heteroclitus [Kawaguchi 2013]
- HCE; Oryzias latipes [Kawaguchi 2013]
- HCE1; Fundulus heteroclitus [Kawaguchi 2013]
- HCE2; Fundulus heteroclitus [Kawaguchi 2013]
- High choriolytic enzyme; Oryzias latipes, Fundulus heteroclitus [Kawaguchi 2013]

References:
[Kawaguchi 2013] Kawaguchi, M.; Yasumasu, S.; Shimizu, A.; Kudo, N.; Sano, K.; Iuchi, I.; Nishida, M. Adaptive evolution of fish hatching enzyme: one amino acid substitution results in differential salt dependency of the enzyme (2013), J. Exp. Biol., 216, 1609-1615.